Category: Memory B cells
Organism: Homo sapiens
Source: CellTypist, cell subtype

Members (10):
1. CD27, CD74, CR2, HLA-DRA, IGKC, MS4A1, MT-ND3, RACK1, RPL41, RPS17